alginate degradation

Organisms with evidence: Sphingomonas sp. A1, Saccharolobus solfataricus P2, Paraglaciecola sp. T6c, Dickeya dadantii 3937, Thermotoga maritima, Escherichia coli str. K-12 substr. MG1655, Thermoproteus tenax, Aplysia kurodai, Haliotis discus hannai, Pseudomonas aeruginosa
Source: MetaCyc
The source copy stores no step order; order and directions below are inferred from shared metabolites.

Steps:
1. 4-deoxy-L-erythro-hex-4-enopyranuronate <=> (4S,5S)-4,5-dihydroxy-2,6-dioxohexanoate (RXN-12877; spontaneous)
2. (4S,5S)-4,5-dihydroxy-2,6-dioxohexanoate + NADPH + H+ => 2-dehydro-3-deoxy-D-gluconate + NADP+ (EC 1.1.1.126; RXN-13040)
   enzyme: (4S,5S)-4,5-dihydroxy-2,6-dioxohexanoate reductase, gene not recorded (protein (4S,5S)-4,5-dihydroxy-2,6-dioxohexanoate reductase monomer); activated by Co2+; inhibited by Hg2+
   enzyme: (4S,5S)-4,5-dihydroxy-2,6-dioxohexanoate reductase [Sphingomonas sp. A1], encoded by A1-R
3. 2-dehydro-3-deoxy-D-gluconate + ATP => H+ + 2-dehydro-3-deoxy-D-gluconate 6-phosphate + ADP (EC 2.7.1.178, 2.7.1.45; DEOXYGLUCONOKIN-RXN)
   enzyme: 2-dehydro-3-deoxygluconokinase [Sulfolobus solfataricus], encoded by kdgK (SSO3195); cofactors: Mg2+
   enzyme: 2-dehydro-3-deoxygluconate kinase [Paraglaciecola sp. T6c], encoded by kdgK (Patl_1969)
   enzyme: 2-dehydro-3-deoxy-D-gluconate kinase [Dickeya dadantii], encoded by kdgK (Dda3937_02001)
   enzyme: 2-keto-3-deoxy-gluconate kinase, gene not recorded
   enzyme: 2-keto-3-deoxygluconate kinase [Thermotoga maritima], encoded by kdgK (Q9WXS2)
   enzyme: 2-dehydro-3-deoxygluconokinase [Escherichia coli], encoded by kdgK (b3526); cofactors: Mn2+; located in cytosol
   enzyme: 2-dehydro-3-deoxygluconokinase [Thermoproteus tenax], encoded by kdgK
4. alginate => 4-deoxy-α-L-erythro-hex-4-enopyranuronate-β-D-mannuronate (EC 4.2.2.3; 4.2.2.3-RXN)
   enzyme: alginate lyase, gene not recorded
   enzyme: alginate lyase [Aplysia kurodai], encoded by Aly30 (E7FLQ2)
   enzyme: alginate lyase [Haliotis discus], encoded by Aly (Q76C78)
   enzyme: mannuronate-specific alginate lyase, gene not recorded (protein alginate lyase III)
   enzyme: mannuronate-specific alginate lyase [Pseudomonas aeruginosa], encoded by algL
   enzyme: mannuronate-specific alginate lyase [Sphingomonas sp. A1], encoded by aly
5. alginate => 4-deoxy-α-L-erythro-hex-4-enopyranuronate-α-L-guluronate (EC 4.2.2.11; 4.2.2.11-RXN)
   enzyme: guluronate-specific alginate lyase, gene not recorded (protein alginate lyase II)
   enzyme: guluronate-specific alginate lyase [Sphingomonas sp. A1], encoded by aly
6. reaction without a stored equation (RXN-23840)
7. reaction without a stored equation (RXN-23841)

Genes (6): A1-R, kdgK, Aly30, Aly, algL, aly

Identifier: PWY-6986
Pathway class: Polysaccharide Degradation
Linked pathways: 2-dehydro-3-deoxy-D-gluconate 6-phosphate -> Entner-Doudoroff shunt
Expected taxonomic range: Bacteria
